Sarcosine
Homo sapiens, Comparative Toxicogenomics Database, MeSH D012521

Effects on cell and tissue processes:
- [[Palmitic Acid co-treated with Arsenic] affects sarcosine metabolic process] which results in increased abundance of Sarcosine, in Hep G2 Cells (PMID 33736254)
